Left side:
- (2E)-2-hydroxypenta-2,4-dienoate: CHEBI:60886; formula C5H5O3, charge -1; SMILES C=C/C=C(/O)C(=O)[O-]
Right side:
- 2-oxopent-4-enoate: CHEBI:11641; formula C5H5O3, charge -1; SMILES C=CCC(=O)C(=O)[O-]
Reaction SMILES (left to right): [H]/C(C=C)=C(\O)C(=O)[O-]>>C=CCC(=O)C(=O)[O-]
Status: approved, chemically balanced.

Literature: PMID:15301547

These participants make up RHEA:31295: (2E)-2-hydroxypenta-2,4-dienoate = 2-oxopent-4-enoate
Cross-references: EcoCyc RXN-7282; MetaCyc RXN-7282
Comment: This reaction can occur spontaneously. In aqueous buffer, the dienol rapidly ketonizes to its β,γ-unsaturated ketone tautomer.
